Investigational approaches targeting the factors contributing to celiac disease pathogenesis
Therapeutic approaches for celiac disease. Nicholas M. Plugis, et al. Best Pract Res Clin Gastroenterol. ;29(3):503-521. PMC4465084, F1

Investigational approaches targeting the factors contributing to celiac disease pathogenesis. Long, Pro- and Gln-rich fragments of gluten survive gastrointestinal breakdown by luminal and brush border enzymes and consequently enter the lamina propria. Production of non-toxic cereals lacking antigenic peptides or sourdough fermentation during baking could avoid the ensuing immune response. Alternatively, gluten-sequestering polymers, oral proteases, and probiotics may reduce the exposure to immunogenic gluten peptides. At the intestinal epithelium, compromised epithelial barrier function enables paracellular and transcellular transport of gluten peptides. Antagonists of zonulin and inhibitors of the peptide-sIgA-CD71 transport pathway could reduce this paracellular and transcellular permeability, respectively. Gluten peptides induce epithelial and other cells to secrete IL-15, resulting in an increase in the number of IELs. These IELs are subsequently activated by epithelial MICA/B-NKG2D and CD94/NKG2C-HLA-E interactions that stimulating cytotoxic effects on epithelial cells. Neutralizing IL-15-mediated effects could provide a therapeutic benefit for celiac patients. Most gluten peptides survive gastric digestion and are excellent substrates of TG2 in the lamina propria. The resulting deamidated gluten peptides are then recognized by CD4+ T cells in the context of HLA-DQ2 or –DQ8 on antigen presenting cells. Thus, either TG2 inhibitors or HLA blockers are potential drug candidates. The T-cell response in the mucosa could be suppressed by anti-CD3-antibodies or peptide vaccination, or by blocking T-cell homing with anti-integrin α4β7 or CCR9 antagonists. Upon activation, gluten reactive T cells secrete inflammatory cytokines including IFN-γ and TNF that contribute to enteropathy. Anti-IFN-γ– and –TNF-antibodies could be considered as therapeutic targets. Finally, through interactions with T cells, B cells differentiate into plasma cells that produce autoantibodies against TG2. B-cell depletion with anti-CD20 antibodies is yet another possible therapeutic strategy. Further means to prevent or treat celiac disease in the future is modifying the inflammatory immune response by hookworm infection or with steroid therapy. Abbreviations: sIgA, secretory IgA. TG2, transglutaminase 2; HLA, human leukocyte antigen; IFN-γ, interferon gamma; TNF, tumor necrosis factor.

Possible Homo sapiens genes, matched automatically to the figure's text: HLA-E, MICB, MICA, TNF, APC
